Organism: Shewanella halifaxensis (strain HAW-EB4)

Sub-pathway: deamido-NAD(+) from nicotinate D-ribonucleotide
Step 1 of 1: Probable nicotinate-nucleotide adenylyltransferase, gene nadD (Shal_3231), UniProt B0TR47, EC 2.7.7.18
  nicotinate beta-D-ribonucleotide + ATP + H(+) = deamido-NAD(+) + diphosphate [RHEA:22860]
  Evidence for the pathway: by sequence model

Sub-pathway: NAD(+) from deamido-NAD(+) (ammonia route)
Step 1 of 1: NH(3)-dependent NAD(+) synthetase, gene nadE (Shal_2517), UniProt B0TK55, EC 6.3.1.5
  deamido-NAD(+) + NH4(+) + ATP = AMP + diphosphate + NAD(+) + H(+) [RHEA:21188]
  Function: Catalyzes the ATP-dependent amidation of deamido-NAD to form NAD. Uses ammonia as a nitrogen source.
  Evidence for the pathway: by sequence model

Pathway: NAD(+) biosynthesis (cofactor biosynthesis) in Shewanella halifaxensis (strain HAW-EB4).
